Automatic matches of the figure's words to Homo sapiens gene names (unchecked): CAT, MAX, STAM, BAD, TW
Automatic matches of the figure's words to Mus musculus gene names (unchecked): Cat, Max, Stam, mc, Bad, fc, Ty

Caption: Functional perturbation in RHE KCs after exposure to AFA compared with Ctrl. (a) Generalized linear model accounting for the interaction between time and treatment was considered (afatinib at 100 nM vs. Ctrl). (b) Volcano plot depicting the results of the protein differential analysis performed on the phosphorylation array. Using a cutoff of 1.2-FC, 62 proteins with a change in their phosphorylation status were identified, including 44 proteins with a significant increase (green) and 18 proteins with a significant decrease (red) of their phosphorylation status. In a time-dependent manner, after 20 min of AFA exposure, the phosphorylation status of six proteins was increased and that of three proteins was decreased. At 24 h, an increased phosphorylation status was observed for 18 proteins and a decreased phosphorylation status for 23 proteins. At 72 h, the protein phosphorylation status was decreased for six proteins and increased for six others. (c) Volcano plot depicting the results of the differential analysis performed on gene expression (cutoff: 50%). At 6 h, the expression of 170 genes was decreased and the expression of 201 genes increased. At 24 h, 335 genes were downregulated and 281 genes upregulated. At 72 h, gene expression was increased for 2,888 genes and decreased for 1,728 genes. (d) SEA identified significant enrichment of the PI3K-Akt pathway at 24 h of AFA exposure. Proteins with increased phosphorylation status are shown in green and proteins with decreased phosphorylation status are shown in red. (e) The pathway associated with cellular senescence, involving irreversible growth arrest accompanied by phenotypic modification, showed a significant enrichment based on the change of protein phosphorylation status. The senescence pathway is downstream of the PI3K/Akt pathway. Abs, absorbance; Akt, protein kinase B; AUC, area under the curve; Ctrl, control; FC, fold change; h, hour; KC, keratinocyte; max, maximum; min, minute; PI3K, phosphatidylinositol 3-kinase; RHE, reconstructed human epidermis; SEA, set enrichment analysis.
Paper: Unlocking the Mechanisms of Cutaneous Adverse Drug Reactions: Activation of the Phosphatidylinositol 3-Kinase/Protein Kinase B Pathway by EGFR Inhibitors Triggers Keratinocyte Differentiation and Polarization of Epidermal Immune Responses. Thomas Ondet, et al. JID Innov. 2021 Jun;1(2):100009. PMC8659385, F1
Pathway figure: Unlocking the Mechanisms of Cutaneous Adverse Drug Reactions: Activation of the Phosphatidylinositol 3-Kinase/Protein Kinase B Pathway by EGFR Inhibitors Triggers Keratinocyte Differentiation and Polarization of Epidermal Immune Responses
